Amaranthin (cpd05444) in ModelSEED biochemistry

formula C30H32N2O19, charge -2, mass 723.0; SMILES O=C([O-])C1=CC(=CC=[N+]2c3cc(O)c(O[C@@H]4O[C@H](CO)[C@@H](O)[C@H](O)[C@H]4O[C@@H]4O[C@H](C(=O)[O-])[C@@H](O)[C@H](O)[C@H]4O)cc3C[C@H]2C(=O)[O-])C[C@@H](C(=O)[O-])[NH2+]1; InChIKey ATSKDYKYMQVTGH-POBNKHOBSA-L

Synonyms: betanidin 5-O-sophorobiuronic acid; betanidin 5-O-beta-[1"->2']-glucosyluronate-beta-glucoside

KEGG C08537; MetaCyc CPD-8658

Formed in:
- UDPglucuronate + Betanin <=> UDP + H+ + Amaranthin (rxn13970, EC 2.4.1.-)
- H+ + Betalamic acid + cyclo-Dopa-glucuronylglucoside <=> H2O + Amaranthin (rxn15801)
Consumed in:
- Amaranthin + 1-Feruloyl-D-glucose <=> D-Glucose + Celosianin II (rxn14335, EC 2.3.1.-)
- Amaranthin + 1-Feruloyl-D-glucose <=> beta-D-Glucose + Celosianin II (rxn15802, EC 2.3.1.-)
- Amaranthin + 1-Feruloyl-D-glucose <=> Celosianin II + alpha-D-Glucose (rxn15803, EC 2.3.1.-)
- Amaranthin + 1-O-coumaroyl-beta-D-glucose <=> beta-D-Glucose + 4-coumaroylamaranthin (rxn24960, EC 2.3.1.-)
- Amaranthin + 1-O-coumaroyl-beta-D-glucose <=> D-Glucose + 4-coumaroylamaranthin (rxn47641)